A compound

## Properties
  Formula: C16H19NO4
  Exact mass: 289.1314
  Mol weight: 289.33

## Classification
  Phytochemical compounds > Alkaloids > Alkaloids derived from ornithine > Tropane alkaloids

This compound is Benzoylecgonine.
KEGG compound C10847

## Cross-references
  CAS: 519-09-5
  PubChem: 13030
  ChEBI: 181959 41001
  KNApSAcK: C00002280
  PDB-CCD: BCG[PDBj]
  NIKKAJI: J10.353E
